alpha-(4-pyridyl-1-oxide)-N-tert-butylnitrone
Mus musculus, Comparative Toxicogenomics Database, MeSH C043438

Interactions in context:
- PPARA protein affects the reaction [pirinixic acid results in increased abundance of alpha-(4-pyridyl-1-oxide)-N-tert-butylnitrone] (PMID 17210446)
